Sdk2: innate immunity interactions
Curated in InnateDB. Organism: Mus musculus.

- Complex of 291 interactors (physical association; G3bp1 rna, Mug1 rna, Sepsecs rna, Kif24 rna, Rtn3 rna, Tmem210 rna, Bpifb5 rna, Bcas1 rna, Mamld1 rna, 4933411K16Rik rna, Mfge8 rna, Tead3 rna, Cope rna, P4htm rna, Dnttip1 rna, Rab11fip2 rna, Dnajc10 rna, Src rna, Fbxo28 rna, Fstl4 rna, Mrpl15 rna, Zc3h10 rna, Mob3b rna, Mt4 rna, Bdkrb1 rna, Hmox1 rna, 6030452D12Rik rna, Ubr3 rna, Ikbke rna, Ctnna1 rna, Dcaf7 rna, Kndc1 rna, Camk1g rna, Dcaf5 rna, Hira rna, Ranbp2 rna, Kpnb1 rna, Mink1 rna, BC025446 rna, 1700019G17Rik rna, Ddx17 rna, Taar9 rna, Pgf rna, Mapk8ip2 rna, Rps2 rna, Slc25a4 rna, Chid1 rna, Slc25a1 rna, Pycrl rna, Tmprss3 rna, Gm6460 rna, Draxin rna, Tnxb rna, Fus rna, Rangap1 rna, Stk17b rna, Gtpbp6 rna, Fgfr4 rna, Miox rna, 2310061C15Rik rna, Tnrc6c rna, Nlrc5 rna, Epn1 rna, Dlst rna, Neu1 rna, Asb13 rna, Rere rna, Luc7l2 rna, Srsf1 rna, Ccnc rna, Ebf4 rna, Chd4 rna, Mknk2 rna, Hadh rna, Scarf2 rna, 2310036O22Rik rna, Acsf2 rna, Cxcr4 rna, Ddi2 rna, Mtch2 rna, Zfp692 rna, Ifngr2 rna, March6 rna, Rundc3a rna, Snhg3 rna, Kpna2 rna, Sox15 rna, BC005537 rna, Hdac10 rna, Pcsk7 rna, Npm3 rna, Pfkl rna, Gabarap rna, Serpina10 rna, Ddx51 rna, Sdk2 rna, Csnk1g2 rna, Pi4ka rna, Rnf115 rna, Sumo3 rna, Gnpat rna, Masp2 rna, Tbrg4 rna, Vamp2 rna, Sdf2l1 rna, Alg9 rna, Cth rna, Parvg rna, Tssk5 rna, Sh3rf1 rna, Zranb2 rna, Sec24c rna, Recql5 rna, Psmd6 rna, Parl rna, Rsl24d1 rna, Rnf5 rna, Mdn1 rna, Rab4b rna, Rexo1 rna, Thumpd3 rna, Atp13a2 rna, Pou2af1 rna, Timm23 rna, Chd3 rna, Tmbim6 rna, Ifrd2 rna, Srsf5 rna, Gnas rna, Smg5 rna, Hnrnpab rna, Mal rna, Pex19 rna, Srpr rna, Rnf4 rna, Olfr1163 rna, Traf2 rna, Bap1 rna, Aspa rna, Shisa5 rna, Acaca rna, Ddx50 rna, Olfr684 rna, Rbx1 rna, Coq6 rna, Dtnb rna, Eif4g1 rna, Morc2a rna, Opn5 rna, Anapc2 rna, Lrrc33 rna, Rabggtb rna, Pdia6 rna, Tcf3 rna, Glt8d1 rna, Wdr61 rna, Inhbb rna, Adnp2 rna, Ilf3 rna, Ubp1 rna, Ranbp3 rna, R3hdm1 rna, Mcm7 rna, Xrn2 rna, Hiat1 rna, Mcm4 rna, Pa2g4 rna, P2rx4 rna, Dand5 rna, Slc29a1 rna, Elovl1 rna, Ccna2 rna, Rbm38 rna, Dtymk rna, Appbp2 rna, ORF61 rna, Mef2d rna, Mkrn1 rna, Tkt rna, Ddx49 rna, Dgkz rna, Amy1 rna, Nat10 rna, Ankzf1 rna, Cabin1 rna, Ptp4a2 rna, Lactb2 rna, Pml rna, Imp3 rna, Polr2d rna, Bst2 rna, Emd rna, 2010204K13Rik rna, D4Wsu53e rna, Lrrc71 rna, Rcl1 rna, Arhgap23 rna, Ahcy rna, Bhlhe40 rna, Cyb5r1 rna, Bag3 rna, Ivns1abp rna, Lphn1 rna, Ak2 rna, Spcs3 rna, Tug1 rna, Nedd8 rna, B4galt1 rna, Pitpnm2 rna, 2410001C21Rik rna, Actc1 rna, Rasal1 rna, Rnf123 rna, TDPOZ1 rna, 1300001I01Rik rna, Xrcc6bp1 rna, Rer1 rna, Cyb5b rna, Pcnp rna, Stmn1 rna, Nup62 rna, Gna11 rna, Ncapd2 rna, Dpp7 rna, Vipas39 rna, Arfgap1 rna, Cd72 rna, Mll2 rna, Klhdc2 rna, Mll3 rna, Rmnd1 rna, 2810008D09Rik rna, Wdr77 rna, Slc35c2 rna, Tlk2 rna, Pdcd6 rna, Irf3 rna, Rgl2 rna, Rrnad1 rna, Clk1 rna, BC005624 rna, Zcchc17 rna, Fermt3 rna, Dync1li1 rna, Ing4 rna, Ace rna, Mettl22 rna, Tef rna, Dnaja3 rna, Pafah1b3 rna, Pdcd11 rna, Atp2a1 rna, Sall1 rna, Ctsa rna, Atg4d rna, Rbm6 rna, Slc25a12 rna, Psmb7 rna, Dctn2 rna, Ino80 rna, Chtop rna, Fbxl3 rna, Bmi1 rna, Csnk1d rna, Arl1 rna, Clcn4-2 rna, Tuba3a rna, Oxct1 rna, Trim25 rna, Tbc1d23 rna, Pnp rna, Mbtd1 rna, Trim11 rna, Akt3 rna, Kif1c rna, Prpsap1 rna, Smap2 rna, Larp1 rna, Olfr456 rna, Supt4h1 rna, Spata2 rna, Uhrf1bp1l rna, Sae1 rna). rna immunoprecipitation, B cell, spleen, PMID 23553835